Causal activity model. Organism: Homo sapiens.

1. protein-macromolecule adaptor activity, enabled by SART3 [direct assay: PMID 32839293]
   input: USP15 [PMID 32839293]; TUT1 [PMID 32839293]
   occurs in: nucleus [PMID 32839293]
   part of: regulation of RNA metabolic process [PMID 32839293]
   directly positively regulates (+) step 2 (USP15 deubiquitinase activity) [direct assay: PMID 32839293]
2. deubiquitinase activity, enabled by USP15 [direct assay: PMID 32839293]
   input: TUT1 [PMID 32839293]
   occurs in: nucleus [PMID 21947082]
   part of: regulation of RNA metabolic process [PMID 32839293]
   directly positively regulates (+) step 3 (TUT1 RNA uridylyltransferase activity) [direct assay: PMID 32839293]
3. RNA uridylyltransferase activity, enabled by TUT1 [direct assay: PMID 16790842]
   input: snRNA [PMID 16790842]
   occurs in: nucleoplasm [PMID 32839293]
   part of: regulation of RNA metabolic process [PMID 32839293]

Gene products: SART3, TUT1, USP15

Model: Regulation of RNA metabolism by SART3-mediated deubiquitination of TUT1 by USP15 (Human)